Pathway: UMP biosynthesis via de novo pathway
Organism: Streptococcus pneumoniae (strain ATCC 700669 / Spain 23F-1)

Class: Pyrimidine metabolism

Sub-pathway: (S)-dihydroorotate from bicarbonate
Step 1 of 3: Carbamoyl phosphate synthase large chain, gene carB (SPN23F11690), UniProt B8ZJT9, EC 6.3.4.16, 6.3.5.5
  hydrogencarbonate + L-glutamine + 2 ATP + H2O = carbamoyl phosphate + L-glutamate + 2 ADP + phosphate + 2 H(+) [RHEA:18633]
  hydrogencarbonate + NH4(+) + 2 ATP = carbamoyl phosphate + 2 ADP + phosphate + 2 H(+) [RHEA:18029]
  Cofactors: Mg(2+), Mn(2+)
  Evidence for the pathway: by sequence model
Step 2 of 3: Aspartate carbamoyltransferase catalytic subunit, gene pyrB (SPN23F11710), UniProt B8ZJU1, EC 2.1.3.2
  carbamoyl phosphate + L-aspartate = N-carbamoyl-L-aspartate + phosphate + H(+) [RHEA:20013]
  Evidence for the pathway: by sequence model

Sub-pathway: UMP from orotate
Step 2 of 2: Orotidine 5'-phosphate decarboxylase, gene pyrF (SPN23F06250), UniProt B8ZMZ9, EC 4.1.1.23
  orotidine 5'-phosphate + H(+) = UMP + CO2 [RHEA:11596]
  Evidence for the pathway: by sequence model
